A compound

Properties:
* Formula: C7H8O2
* Exact mass: 124.0524
* Mol weight: 124.14

Reactions:
* 4-Cresol + 2 Oxidized azurin + H2O <=> this compound + 2 Reduced azurin + 2 H+ (R12133, EC 1.17.9.1)
* this compound + 2 Oxidized azurin <=> 4-Hydroxybenzaldehyde + 2 Reduced azurin + 2 H+ (R12134, EC 1.17.9.1)

This compound is p-Hydroxybenzyl alcohol.
KEGG compound C17467
Also called: 4-Hydroxybenzyl alcohol; p-Methylolphenol

Cross-references:
* CAS: 623-05-2
* PubChem: 96023815
* KNApSAcK: C00029533
* NIKKAJI: J6.843H
